Relations of Homo sapiens choline alfoscerate in Recon X, through Pathway Commons
The pairs below are inferred automatically from reactions and complexes. Any citations are for those, not for the pair itself.

choline alfoscerate is produced from lysophosphatidylcholine [PMID 9430701, 9525960, 10092508, 11790796].
choline alfoscerate is used to produce choline [PMID 14702039, 18667693]; sn-glycerol 3-phosphate(2-) [PMID 14702039, 18667693].